# NRXN1
Type: protein
Organism: Homo sapiens
Identifier: Q9ULB1
Protein name: Neurexin-1

Curated causal relations that act on it:
APBA1 (Amyloid-beta A4 precursor protein-binding family A member 1) up-regulates the activity of NRXN1 by binding.
  Evidence (PMID 11036064; Chlorocebus aethiops, COS-7 cell): Mint1 and Mint2 Interact with the Cytoplasmic Domain of Neurexin I. The interaction of Mint1 with neurexins is mediated by its PDZ domains and allows the formation of mixed CASK-Mint complexes. Both CASK and Mint1 can bind directly to neurexins and to each other. Therefore, the assembly of various multimeric complexes could proceed as CASK could be indirectly recruited to neurexin-bound Mint1 and vice versa.

APBA2 (Amyloid-beta A4 precursor protein-binding family A member 2) up-regulates the activity of NRXN1 by binding.
  Evidence (PMID 11036064; Chlorocebus aethiops, COS-7 cell): Mint1 and Mint2 Interact with the Cytoplasmic Domain of Neurexin I. The interaction of Mint1 with neurexins is mediated by its PDZ domains and allows the formation of mixed CASK-Mint complexes. Both CASK and Mint1 can bind directly to neurexins and to each other. Therefore, the assembly of various multimeric complexes could proceed as CASK could be indirectly recruited to neurexin-bound Mint1 and vice versa.

DGC (complex: DTNB, DMD, LAMA2, NOS1, CAV3, SGCG, SNTA1, SNTB2, SNTB1, DAG1, SGCB, SGCA, SGCD, SNTG1, SNTG2, DTNA) up-regulates the activity of NRXN1 by binding.
  Evidence (PMID 11470830; Homo sapiens, brain): In brain, dystroglycan and dystrophin are expressed on neurons and astrocytes, and some muscular dystrophies cause cognitive dysfunction. Our data indicate that dystroglycan is a physiological ligand for neurexins and that neurexins' tightly regulated interaction could mediate cell adhesion between brain cells. these results suggest that α- and β-neurexins represent ligands for dystroglycan via interactions of their LNS domains, analogous to interaction of the LNS-domain in laminin, agrin, and perlecan with dystroglycan.

NLGN1 (Neuroligin-1) up-regulates the activity of NRXN1 by binding.
  Evidence (PMID 18923512; Homo sapiens, neuron; brain): Pre- and postsynaptic plasma membranes are always precisely aligned, and are separated by a synaptic cleft of ~20 nm. The cleft contains an undefined proteinaceous material in the middle, and is presumably bridged by synaptic cell-adhesion molecules such as Nrxns and Nlgns that align the pre- and postsynaptic elements and mediate trans-synaptic signaling. Nlgns bind to both alpha- and beta-Nrxns with nanomolar affinities; binding involves the sixth LNS-domain of alpha-Nrxns which corresponds to the only LNS-domain of beta-Nrxns52. The binding affinities differ characteristically between various pairs of Nlgns and Nrxns, and are controlled by alternative splicing of both Nrxns and Nlgns (Figure 1c)

NLGN2 (Neuroligin-2) up-regulates the activity of NRXN1 by binding.
  Evidence (PMID 18923512; Homo sapiens, neuron; brain): Pre- and postsynaptic plasma membranes are always precisely aligned, and are separated by a synaptic cleft of ~20 nm. The cleft contains an undefined proteinaceous material in the middle, and is presumably bridged by synaptic cell-adhesion molecules such as Nrxns and Nlgns that align the pre- and postsynaptic elements and mediate trans-synaptic signaling. Nlgns bind to both alpha- and beta-Nrxns with nanomolar affinities; binding involves the sixth LNS-domain of alpha-Nrxns which corresponds to the only LNS-domain of beta-Nrxns52. The binding affinities differ characteristically between various pairs of Nlgns and Nrxns, and are controlled by alternative splicing of both Nrxns and Nlgns (Figure 1c)

NLGN3 (Neuroligin-3) up-regulates the activity of NRXN1 by binding.
  Evidence (PMID 18923512; Homo sapiens, neuron; brain): Pre- and postsynaptic plasma membranes are always precisely aligned, and are separated by a synaptic cleft of ~20 nm. The cleft contains an undefined proteinaceous material in the middle, and is presumably bridged by synaptic cell-adhesion molecules such as Nrxns and Nlgns that align the pre- and postsynaptic elements and mediate trans-synaptic signaling. Nlgns bind to both alpha- and beta-Nrxns with nanomolar affinities; binding involves the sixth LNS-domain of alpha-Nrxns which corresponds to the only LNS-domain of beta-Nrxns52. The binding affinities differ characteristically between various pairs of Nlgns and Nrxns, and are controlled by alternative splicing of both Nrxns and Nlgns (Figure 1c)

NLGN4X (Neuroligin-4, X-linked) up-regulates the activity of NRXN1 by binding.
  Evidence (PMID 18923512; Homo sapiens, neuron; brain): Pre- and postsynaptic plasma membranes are always precisely aligned, and are separated by a synaptic cleft of ~20 nm. The cleft contains an undefined proteinaceous material in the middle, and is presumably bridged by synaptic cell-adhesion molecules such as Nrxns and Nlgns that align the pre- and postsynaptic elements and mediate trans-synaptic signaling. Nlgns bind to both alpha- and beta-Nrxns with nanomolar affinities; binding involves the sixth LNS-domain of alpha-Nrxns which corresponds to the only LNS-domain of beta-Nrxns52. The binding affinities differ characteristically between various pairs of Nlgns and Nrxns, and are controlled by alternative splicing of both Nrxns and Nlgns (Figure 1c)

NLGN4Y (Neuroligin-4, Y-linked) up-regulates the activity of NRXN1 by binding.
  Evidence (PMID 18923512; Homo sapiens, neuron; brain): Pre- and postsynaptic plasma membranes are always precisely aligned, and are separated by a synaptic cleft of ~20 nm. The cleft contains an undefined proteinaceous material in the middle, and is presumably bridged by synaptic cell-adhesion molecules such as Nrxns and Nlgns that align the pre- and postsynaptic elements and mediate trans-synaptic signaling. Nlgns bind to both alpha- and beta-Nrxns with nanomolar affinities; binding involves the sixth LNS-domain of alpha-Nrxns which corresponds to the only LNS-domain of beta-Nrxns52. The binding affinities differ characteristically between various pairs of Nlgns and Nrxns, and are controlled by alternative splicing of both Nrxns and Nlgns (Figure 1c)

NXPH1 (Neurexophilin-1) up-regulates NRXN1 by binding.
  Evidence (PMID 9856994; Homo sapiens, neuron): Purification of neurexin ialpha revealed that it is tightly complexed to a secreted glycoprotein called neurexophilin 1

STXBP1 (Syntaxin-binding protein 1) up-regulates the activity of NRXN1 by binding.
  Evidence (PMID 11036064; Chlorocebus aethiops): We propose that all these neurexin complexes can interact with Munc18. Both Mint1 and Mint2 could function as direct adaptors of Munc18 to neurexins, whereas Mint1 in addition could recruit Munc18 to CASK-neurexin (Fig. 5 B).

KHDRBS1 (KH domain-containing, RNA-binding, signal transduction-associated protein 1) up-regulates the activity of NRXN1 by post transcriptional regulation.
  Evidence (PMID 22196734; Mus musculus, cerebellum): Activity-dependent alternative splicing of Nrxn1 requires the KH-domain RNA binding protein SAM68 which associates with RNA response elements in the Nrxn1 pre-mRNA. Our findings uncover SAM68 as a key regulator of dynamic control of Nrxn1 molecular diversity and activity-dependent alternative splicing in the central nervous system.

TCF4 (Transcription factor 4) increases the expression of NRXN1 by transcriptional regulation (indirect).
  Evidence (PMID 22777675; Homo sapiens): we show that TCF4 can transactivate the NRXN1β and CNTNAP2 promoters in luciferase assays.

ASH1L (Histone-lysine N-methyltransferase ASH1L) represses the expression of NRXN1 by transcriptional regulation.
  Evidence (PMID 27229316; Homo sapiens, NG-108-15 cell): Our results reveal that a novel process of activity-dependent transcriptional repression exists in neurons and that Ash1L mediates the long-term repression of nrxn1α, thus implicating an important role for epigenetic modification in brain functioning.